MNXR135398: Quinoline:acceptor 2-oxidoreductase (hydroxylating)

Reaction: AH2 + isoquinolin-1(2H)-one = A + quinoline + H2O
Not balanced or not checked.
Compounds:
- AH2 (MNXM1102421; seedM:cpd11610)
- isoquinolin-1(2H)-one (MNXM3625; chebi:18350), C9H7NO, charge 0, SMILES O=C1NC=CC2=C1C=CC=C2
- A (MNXM35; chebi:13193), H4*, charge 0, SMILES [H][*]([H])([H])[H]
- quinoline (MNXM4096; chebi:17362), C9H7N, charge 0, SMILES C1=CC2=C(C=C1)N=CC=C2
- H2O (WATER; mnx:WATER), H2O, charge 0, SMILES [H]O[H]
EC numbers: 1.3.99.17 (quinoline 2-oxidoreductase)

The same reaction in each source database:
- ModelSEED rxn06867 (Quinoline:acceptor 2-oxidoreductase (hydroxylating)): H2O + Quinoline + A = 1(2H)-Isoquinolinone + AH2
